Caption: Scheme for the generation of NADPH by rod inner segment metabolic pathways utilizing glucose and glutamine as substrates. The generated NADPH is a necessary cofactor for the reduction of retinal to retinol in the rod outer segment. The metabolic substrate for the pentose phosphate pathway is glucose, which can enter the pathway after its phosphorylation to glucose-6-phosphate (Gluc-6-P) by a hexokinase. Through the pentose phosphate pathway, one molecule of glucose generates two molecules of NADPH: one is generated through the oxidation of glucose-6-phosphate to 6-phosphogluconolactone by glucose-6-phosphate dehydrogenase (G6PD), and one more is generated through the oxidative decarboxylation of 6-phosphogluconate to ribulose-5-phosphate by 6-phosphogluconate dehydrogenase (PD). NADPH can also be generated by cytosolic NADP+-dependent isocitrate dehydrogenase 1 (IDH1) and malic enzyme (ME), which catalyze the oxidative decarboxylation of isocitrate to α-ketoglutarate and the oxidation of malate to pyruvate, respectively. Isocitrate and malate originate from the mitochondria where they also participate in the TCA cycle. Rh, rhodopsin; MRh, metarhodopsin; Gluc, glucose; Gln, glutamine; Pyr, pyruvate.
Paper: Mitochondria Contribute to NADPH Generation in Mouse Rod Photoreceptors. Leopold Adler, et al. J Biol Chem. 2014 Jan 17;289(3):1519-1528. PMC3894333, F1
Pathway figure: Scheme for the generation of NADPH by rod inner segment metabolic pathways utilizing glucose and glutamine as substrates
